# Fjoh_4822 regulon

Organism: Tenacibaculum sp. MED152
Source: RegPrecise 3
Regulator type: Transcription factor
Size: 1 genes in 1 operons
Method: comparative genomics reconstruction; positions are relative to the first gene's start codon

Regulated operons:
Operon omp
  Site: AAGTGGACTAT-(12)-AACCGGACTAT-(4)-AGCGCTTGTAA at -85 (score 11.4)
  omp (MED152_06570): TonB-dependent receptor domain protein, putative outer membrane transporter

Biological process: Metabolite transport
Regulator family: GntR/MocR
Regulator locus tag: MED152_06575
Regulog: Fjoh_4822 - Flavobacteria
